MNXR158165: reaction in the MetaNetX namespace

Reaction: Genald + CO2 + NADP(+) = homogentisate + O2 + NADPH
Not balanced or not checked.
Compounds:
- Genald (MNXM1093022; biggM:genald)
- CO2 (MNXM13; chebi:16526), CO2, charge 0, SMILES O=C=O
- NADP(+) (MNXM5; chebi:58349), C21H25N7O17P3, charge -3, SMILES NC(=O)C1=CC=C[N+]([C@@H]2O[C@H](COP(=O)([O-])OP(=O)([O-])OC[C@H]3O[C@@H](N4C=NC5=C4N=CN=C5N)[C@H](OP(=O)([O-])[O-])[C@@H]3O)[C@@H](O)[C@H]2O)=C1
- homogentisate (MNXM345; chebi:16169), C8H7O4, charge -1, SMILES O=C([O-])CC1=CC(O)=CC=C1O
- O2 (MNXM735438; chebi:15379), O2, charge 0, SMILES O=O
- NADPH (MNXM738702; chebi:57783), C21H26N7O17P3, charge -4, SMILES NC(=O)C1=CN([C@@H]2O[C@H](COP(=O)([O-])OP(=O)([O-])OC[C@H]3O[C@@H](N4C=NC5=C4N=CN=C5N)[C@H](OP(=O)([O-])[O-])[C@@H]3O)[C@@H](O)[C@H]2O)C=CC1

The same reaction in each source database:
- BiGG HGENT: CO2 CO2 + Nicotinamide adenine dinucleotide phosphate + Genald = Nicotinamide adenine dinucleotide phosphate - reduced + O2 O2 + Homogentisate C8H7O4
